Swit_4344 regulon
Sphingomonas wittichii RW1, RegPrecise 3

Regulator family: GntR/MocR
Regulator locus tag: Swit_4344
Regulog: Swit_4344 - Sphingomonadales
Regulator type: Transcription factor
Size: 2 genes in 1 operons
Method: comparative genomics reconstruction; positions are relative to the first gene's start codon

Regulated operons:
Operon COG4117-COG2041
  Site: CGATGGTCCA-(14)-TTCCGGTCCT at -143 (score 6.6)
  COG4117 (Swit_4345): Thiosulfate reductase cytochrome B subunit (membrane anchoring protein)
  COG2041 (Swit_4346): oxidoreductase, molybdopterin binding
